ARID5B: pathway-derived functional interactions
Reactome functional interaction network. Organism: Homo sapiens.

ARID5B is acted on by [expression control] EP300.
ARID5B is functionally linked, without direction, to [same complex] PHF2.